Pathway figure: Epoxinnamide: An Epoxy Cinnamoyl-Containing Nonribosomal Peptide from an Intertidal Mudflat-Derived Streptomyces sp.
Paper: Epoxinnamide: An Epoxy Cinnamoyl-Containing Nonribosomal Peptide from an Intertidal Mudflat-Derived Streptomyces sp. Sangwook Kang, et al. Mar Drugs. 2022 Jul;20(7):455. PMC9321520, F4

Caption: Putative biosynthesis of epoxinnamide (1). (a) Biosynthetic gene cluster (BGC) of 1, (b) NRPS biosynthetic pathway of 1, (c) biosynthetic pathway of l-hydroxyphenylglycine (l-Hpg), (d) biosynthesis of (2S,3S)-β-hydroxyleucine (Hle) and (2R,3S)-3,β-dihydroxytyrosine (Dht), (e) biosynthesis of O-(1S,2S)-epoxypropyl cinnamic acid (EPCA). Wavy bonds at the PCP domains represent the 4′-phosphopantetheine groups. NRPS = nonribosomal peptide synthetase, C = condensation domain, A = adenylation domain, PCP = peptidyl carrier protein domain, E = epimerization domain, TE = thioesterase domain, ACP = acyl carrier protein, NADP = nicotinamide adenine dinucleotide phosphate.
